Reaction: 4-Deoxy-4-fluoro-D-glucarate <-> 5-Dehydro-4-deoxy-D-glucarate + HF (SABIO-RK)

Escherichia coli: glucarate dehydratase (EC 4.2.1.40), gudD (P0AES2). Source: Evolution of enzymatic activities in the enolase superfamily: identification of the general acid catalyst in the active site of D-glucarate dehydratase from Escherichia coli (PMID 11513584).
  - 4-Deoxy-4-fluoro-D-glucarate => HF + 5-Dehydro-4-deoxy-D-glucarate; pH 7.5, 22 °C; kcat/Km(4-Deoxy-4-fluoro-D-glucarate) 1.3e+04 M^-1 s^-1, kcat 44 s^-1, concentration(4-Deoxy-4-fluoro-D-glucarate) 0 to 0.01 M
  - 4-Deoxy-4-fluoro-D-glucarate => HF + 5-Dehydro-4-deoxy-D-glucarate
  - 4-Deoxy-4-fluoro-D-glucarate => 5-Dehydro-4-deoxy-D-glucarate + HF